Cardiolipin biosynthesis

Organism: Oryza sativa
Source: Plant Reactome R-OSA-1119260; GO: cardiolipin biosynthetic process (GO:0032049)

Parent pathway: Fatty acid and lipid metabolism

Cardiolipin(CL) is synthesized in the inner mitochondrial membrane, when phosphatidylglycerol (PG) and cytidine diphosphate-diacylglycerol (CDP-DAG) are converted into CL. In addition to be synthesized in mitochondria, CDP-DAG may also be imported from ER to serve as the cardiolipin precursor pool. PGP (phosphatidylglycerol phosphate) catalyzes rate limiting step of cardiolipin biosynthesis.
Data source: RiceCyc
References, PMID: 11741606, 12609031, 12232283, 15811335, 24443516

Steps, following the curated links (steps without a link are placed after those that make their inputs):

Reaction 1: CDP-DAG synthesis
Phosphatidate cytidyltransferase residing on endoplasmic membrane catalyzes conversion of 1,2-diacyl-sn-glycerol 3-phosphate to CDP-diacylglycerol.
Reaction: CTP [cytosol] + PA [cytosol] -> CDP-DAG [endoplasmic reticulum membrane] + PPi [cytosol]
Catalysed by: Phosphatidate cytidylyltransferase [endoplasmic reticulum membrane], phosphatidate cytidylyltransferase activity (EC 2.7.7.41)
Where:
  PA = phosphatidate(2-)
  CDP-DAG = CDP-diacylglycerol(2-)
  Phosphatidate cytidylyltransferase = any of phosphatidate cytidylyltransferase (LOC4325310), phosphatidate cytidylyltransferase (Os10g0327300), phosphatidate cytidylyltransferase (Os11g0105800)
Follows, from another pathway: Synthesis of phosphatidic acid (in Phospholipid biosynthesis I)
Leads to: step 2
Leads on, in another pathway, to: Synthesis of phosphatidylserine (in Phospholipid biosynthesis I)

Reaction 2: CDP-diacylglycerol+glycerol-3-phosphate-->phosphatidylglycerol phosphate+CMP
Catalyzes conversion of CDP-diacylglycerol into L-1-phosphatidylglycerol phosphate
Reaction: CDP-DAG [mitochondrial inner membrane] + G3P [mitochondrial matrix] -> CMP [mitochondrial matrix] + Phosphatidylglycerol phosphate [mitochondrial inner membrane]
Catalysed by: CDP-diacylglycerol-glycerol-3-phosphate 3-phosphatidyltransferase (Os01g0789100) [mitochondrial inner membrane], CDP-diacylglycerol-glycerol-3-phosphate 3-phosphatidyltransferase activity (EC 2.7.8.5)
Where:
  G3P = sn-glycerol 3-phosphate(2-)
  CMP = cytidine 5'-monophosphate(2-)
Leads to: step 3

Reaction 3: phosphatidylglycerol-phosphate+H2O-->phosphatidyl-glycerol+phosphate
catalyzes conversion of L-1-phosphatidylglycerol phosphate to L-1-phosphatidyl glycerol
Reaction: H2O [mitochondrial matrix] + Phosphatidylglycerol phosphate [mitochondrial inner membrane] -> Pi [mitochondrial matrix] + L-1-phosphatidyl-glycerol [mitochondrial inner membrane]
Catalysed by: Phosphatidylglycerophosphatase (Os01g0796500) [mitochondrial matrix], phosphatidylglycerophosphatase activity (EC 3.1.3.27)
Where:
  L-1-phosphatidyl-glycerol = an L-1-phosphatidyl-glycerol
Leads to: step 4

Reaction 4: phosphatidyl-glycerol+CDP-diacylglycerol-->Cardiolipin+CMP
Biosynthesis of CDP-DAG is catalyzed by phosphatidate cytidylyltransferase in the inner envelope membrane of plastids (for phosphatidylglycerol synthesis), in the inner mitochondrial membrane (for phosphatidylglycerol and diphosphatidylglycerol synthesis), and in the ER (for phosphatidylglycerol, phosphatidylinositol and phosphatidylserine synthesis).
Reaction: L-1-phosphatidyl-glycerol [mitochondrial inner membrane] + CDP-DAG [mitochondrial inner membrane] -> cardiolipin [mitochondrial inner membrane] + CMP [mitochondrial matrix]
Catalysed by: cardiolipin synthase (Os03g0283600) [mitochondrial inner membrane], cardiolipin synthase activity (EC 2.7.8)

Reaction 5: CDP-DAG transport
Reaction: CDP-DAG [endoplasmic reticulum membrane] -> CDP-DAG [mitochondrial inner membrane]

Members (6): LOC4325310, Os01g0789100, Os01g0796500, Os03g0283600, Os10g0327300, Os11g0105800